COQ8A (aarF domain containing kinase 3)
Signalling relations curated in SPIKE. Organism: Homo sapiens.

- Interacts with: RABAC1 (IP) [PMID 16189514]; MAGED1 (Y2H) [PMID 17145710, 17353931]